Pathway figure: ER stress response mechanisms in the pathogenic yeast Candida glabrata and their roles in virulence
Paper: ER stress response mechanisms in the pathogenic yeast Candida glabrata and their roles in virulence. Taiga Miyazaki, et al. Virulence. 2014 Feb 15;5(2):365-370. PMC3956515, F1
Candidate Homo sapiens genes, from OCR of the figure and alias matching: ERN1, HCN2, TRIM3, RIMS1, ZNF143, CCS

Caption: Figure 1. Signaling pathways involved in the ER stress response in C. glabrata. The classic UPR pathway mediated by Ire1-Hac1 signaling (dotted lines) is not conserved in C. glabrata. In response to ER stress, Ire1 induces RIDD to degrade ER-localized mRNAs in an Ire1 nuclease-dependent fashion, whereas calcineurin regulates both Crz1-dependent and Crz1-independent pathways. In addition, Slt2 is required for the ER stress response independently of its downstream transcription factors Rlm1 and SBF (Swi4/Swi6). Ire1, calcineurin, and Slt2 have also been implicated indirectly in antifungal resistance and virulence in C. glabrata. HAC1u, uninduced form of HAC1; HAC1i, induced form of HAC1; SBF, Swi4/Swi6 cell cycle box-binding factor; UPR, unfolded protein response; RIDD, regulated Ire1-dependent decay; CCS, calcium cell survival; ERSU, ER stress surveillance.
